Organism: Parabacteroides distasonis ATCC 8503
EC: 1.17.7.3
Specific function: Converts 2C-methyl-D-erythritol 2,4-cyclodiphosphate (ME-2,4cPP) into 1-hydroxy-2-methyl-2-(E)-butenyl 4-diphosphate.
Domains: GcpE (PF04551)

Associated metabolites
2-C-Methyl-D-erythritol

Pathways
Biosynthesis of secondary metabolites (map01110); isopentenyl diphosphate biosynthesis via DXP pathway; Terpenoid backbone biosynthesis (map00900)

Gene Ontology
Biological process: terpenoid biosynthetic process; isopentenyl diphosphate biosynthetic process, methylerythritol 4-phosphate pathway
Molecular function: 4 iron, 4 sulfur cluster binding; iron ion binding; 4-hydroxy-3-methylbut-2-en-1-yl diphosphate synthase activity

References
PMID 17579514

Protein: 4-hydroxy-3-methylbut-2-en-1-yl diphosphate synthase (flavodoxin) (gene ISPG, UniProt A6LGR5, HMDBP12237); also called 1-hydroxy-2-methyl-2-(E)-butenyl 4-diphosphate synthase